ugpE, sn-glycerol-3-phosphate ABC transporter permease (Escherichia coli K-12)

Lipid-related gene in the LIPID MAPS Proteome Database (LMP007546). Gene ID 947959. UniProt P10906.

Synonyms: ECK3435; JW3416
Summary: Pho regulon. [More information is available at EcoGene: EG11049]. The UgpABCE glycerol-3-phosphate uptake system is a member of the ATP-Binding Cassette (ABC) Superfamily . [More information is available at EcoCyc: EG11049].
Function: Part of the binding-protein-dependent transport system for sn-glycerol-3-phosphate; probably responsible for the translocation of the substrate across the membrane.
Similarity: Belongs to the binding-protein-dependent transport system permease family. UgpAE subfamily. {ECO:0000305}.
Similarity: Contains 1 ABC transmembrane type-1 domain. {ECO:0000255 PROSITE-ProRule:PRU00441}.
Subcellular Location: Cell inner membrane {ECO:0000269 PubMed:15919996}; Multi-pass membrane protein {ECO:0000255 PROSITE-ProRule:PRU00441, ECO:0000269 PubMed:15919996}.
Subunit: The complex is composed of two ATP-binding proteins (UgpC), two transmembrane proteins (UgpA and UgpE) and a solute- binding protein (UgpB). {ECO:0000305}.
KEGG pathways: ABC transporters; Putative sn-glycerol-phosphate transport system
GO function: glycerol-3-phosphate transmembrane transporter activity (IMP); glycerophosphodiester transmembrane transporter activity (IDA)
GO process: glycerol-3-phosphate transport (IMP); glycerophosphodiester transport (IDA)
GO component: ATP-binding cassette (ABC) transporter complex, substrate-binding subunit-containing (IDA)
Domains: MetI-like